EC 1.1.1.300: NADP-retinol dehydrogenase (BRENDA) (part 2 of 4)
Reaction: retinol + NADP+ = retinal + NADPH + H+
Localisation in Homo sapiens: membrane (model of enzyme insertion into the membrane) [Belyaeva 2003]; endoplasmic reticulum [Kedishvili 2002]; microsome [Markova 2003, Belyaeva 2005, Adams 2020, Morshedian 2019]; membrane (microsomal membrane) [Gallego 2006]; photoreceptor outer segment [Kasus-Jacobi 2005]; photoreceptor outer segment (rod) [Kasus-Jacobi 2005]; mitochondrial membrane (RDH13 is localized on the outer side of the inner mitochondrial membrane) [Belyaeva 2008]; not detected in the peroxisome [Song 2007]; peroxisome [Song 2007]; endoplasmic reticulum (isoform RDH12) [Keller 2007]; mitochondrion (isoform RDH13) [Keller 2007]; endoplasmic reticulum membrane [Lee 2011]; membrane [Lhor 2015]; endoplasmic reticulum (co-localization of RDH11 and selenoprotein F) [Tian 2018]
Source tissue in Homo sapiens: photoreceptor (cone photoreceptor cell) [Haeseleer 1998]; brain [Belyaeva 2003, Haeseleer 2002, Tian 2018]; jejunum [Belyaeva 2003]; kidney [Belyaeva 2003, Haeseleer 2002, Sarkar 2019]; liver [Belyaeva 2003, Sarkar 2019]; lung [Belyaeva 2003]; not: skeletal muscle and heart [Belyaeva 2003]; prostate gland [Belyaeva 2003, Kedishvili 2002, Tian 2018]; testis [Belyaeva 2003, Tian 2018]; epithelial cell [Kedishvili 2002]; eye [Haeseleer 2002, Kasus-Jacobi 2005, Lee 2011, Morshedian 2019]; eye photoreceptor nuclear layer [Haeseleer 2002]; pancreas [Haeseleer 2002]; photoreceptor [Haeseleer 2002, Kasus-Jacobi 2005]; placenta [Haeseleer 2002]; retinal pigment epithelial cell [Haeseleer 2002]; skeletal muscle [Haeseleer 2002]; stomach [Haeseleer 2002]; carcinoma cell (squamos cell carcinoma, SCC tumor) [Markova 2003]; skin (and foreskin) [Markova 2003]; retinal pigment epithelium [Kasus-Jacobi 2005, Tian 2018]; heart (high expression level) [Belyaeva 2008]; kidney (high expression level) [Belyaeva 2008]; lung (high expression level) [Belyaeva 2008]; ovary (moderate expression level) [Belyaeva 2008]; prostate (moderate expression level) [Belyaeva 2008]; testis (moderate expression level) [Belyaeva 2008]; cervix (detected in 54% of cervical tumor tissue samples but not in normal cervical tissue) [Song 2007]; cervix (detected in cervical tumor tissue samples where NRDRB1 could not be detected) [Song 2007]; cervix (normal and neoplastic cervical tissue samples) [Song 2007]; HeLa cell [Song 2007]; erythroleukemia cell [Kummalue 2015]; UT-7 cell [Kummalue 2015]; eye (inner segments of the photoreceptors) [Sarkar 2019, Sarkar 2020]; photoreceptor cell (inner segments) [Sarkar 2019, Sarkar 2020]; skin [Sarkar 2019]; eye (RDH11 is involved in the retinal pigment epithelium (RPE) during the retinoid visual cycle) [Tian 2018]; glioma cell (high RDH10 expression level, 13.89%, 43.59%, 70.59%, and 90.24% expression of RDH10 in glioma of grade I, II, III, and IV (WHO grading), respectively) [Guan 2017]; U-87MG cell [Guan 2017]; Mueller cell [Morshedian 2019]; retina [Morshedian 2019]
Post-translational modification in Homo sapiens: no glycoprotein (the wild-type enzyme is not glycosylated) [Belyaeva 2003]
Variants in Homo sapiens: R25G/K26I (The mutation allows the enzyme to flip its orientation in the membrane. The mutant is glycosylated in intact cells.) [Belyaeva 2003]; Q189X (mutation found in an individual affected by autosomal recessive childhood-onset severe retinal dystrophy) [Janecke 2004]; R62X (mutation found in an individual affected by autosomal recessive childhood-onset severe retinal dystrophy) [Janecke 2004]; T49M (mutation found in an individual affected by autosomal recessive childhood-onset severe retinal dystrophy) [Janecke 2004]; Y226C (mutation present in all individuals affected by autosomal recessive childhood-onset severe retinal dystrophy from three Austrian kindreds, enzyme expressed in COS-7 cells shows diminished activity) [Janecke 2004]; I51N (site-directed mutagenesis, significant activity in vitro. Dramatically reduced affinity for NADPH results in loss of function within cells) [Lee 2008]; L99I (site-directed mutagenesis, about 30% of wild-type activity) [Lee 2008]; transfection with retinol dehydrogenase 12 protects cells against nonanal-induced toxicity but is ineffective against 4-hydroxynonenal [Lee 2008]; S175P (site-directed mutagenesis, no catalytic activity. Protein is stable and abundantly expressed) [Lee 2008]; T49M (site-directed mutagenesis, significant activity in vitro. Dramatically reduced affinity for NADPH results in loss of function within cells) [Lee 2008]; M144G (gain-of-function mutant, enables estrone to bind and be reduced as an additional substrate) [Haller 2010]; I51N (site-directed mutagenesis, the catalytically active I51N variant of RDH12 undergoes accelerated degradation through the ubiquitin-proteosome system, which results in reduced level of the protein in the cell. The RDH12 mutant has lost its retinaldehyde reductase activity. Inhibitors of proteosome activity, e.g. MG132, or dimethyl sulfoxide can partially restore the activity) [Lee 2011]; T49M (site-directed mutagenesis, the catalytically active T49M variant of RDH12 undergoes accelerated degradation through the ubiquitin-proteosome system, which results in reduced level of the protein in the cell.The RDH12 mutant has lost its retinaldehyde reductase activity. Inhibitors of proteosome activity, e.g. MG132, or dimethyl sulfoxide can partially restore the activity) [Lee 2011]; A269Gfs*2 (naturally occuring mutation, the mutant enzyme shows highly reduced activity) [Sarkar 2019]; C201R (naturally occuring mutation in the active site, inactive mutant) [Sarkar 2019]
Variants in Homo sapiens: E260Rfs*18 (naturally occuring mutation, autosomal dominant RDH12 variant, the heterozygous single base pair deletion c.776delG results in a frameshift and premature termination at codon 277, in 19 affected members of a large 6 generation family) [Sarkar 2019]; I51N (naturally occuring mutation, when transiently transfected in HEK-293 cells, the mutant degrades at a faster rate than the wild-type protein with significantly lower half-lif, the mutant loses its ability to protect against 4-HNE induced apoptosis) [Sarkar 2019]; according to the human gene mutation database (HGMD, April 2019), 80 RDH12 mutations have been reported, 51 of which are missense and 12 are nonsense mutations, the mutations span the entire gene, including the conserved regions, with no specific hotspots. In COS-7 cells transiently transfected with various RDH12 missense mutants, 11 out of 14 variants show significantly reduced enzyme activity, 5-18% of wild-type levels. They also show decreased expression levels, most likely as a result of protein instability [Sarkar 2019]; T49M (naturally occuring mutation, the mutant enzyme shows highly reduced activity, when transiently transfected in HEK-293 cells, the mutant degrades at a faster rate than the wild-type protein with significantly lower half-life, the mutant loses its ability to protect against 4-HNE induced apoptosis) [Sarkar 2019]; Y226C (naturally occuring mutation, autosomal recessive biallelic mutation causing severe retinal dystrophy) [Sarkar 2019]; E260R (naturally occuring mutation, a single base pair deletion resulting in a frameshift and premature termination, mutants display a milder late onset (average age of diagnosis is 28.5 years) retinitis pigmentosa (RP) phenotype, with intraretinal bone spicule pigmentation and attenuation of retinal arterioles, phenotypes, overview) [Sarkar 2020]; F254Lfs*24 (naturally occuring mutation c.759del, the mutation results in a frameshift and premature termination identified in two unrelated individuals with familial autosomal dominant retinitis pigmentosa (RP), phenotypes, overview) [Sarkar 2020]; G43A/G47A/G49A (site-directed mutagenesis, the cofactor binding mutants, RDH10 G43A/G47A/G49A-HA and DHRS3 G49A/G51A-FLAG, retain the capacity to form complexes with wild-type protein partners) [Adams 2020]; G49A/G51A (site-directed mutagenesis, the cofactor binding mutants, RDH10 G43A/G47A/G49A-HA and DHRS3 G49A/G51A-FLAG, retain the capacity to form complexes with wild-type protein partners) [Adams 2020]
Variants in Homo sapiens: lentiviral-mediated shRNA efficiently inhibits RDH10 expression. RDH10 knockdown impairs glioma cell proliferation in vitro [Guan 2017]
Subunits in Homo sapiens: x * 23917, calculated from the deduced amino acid sequence [Song 2007]; x * 27572, calculated from the deduced amino acid sequence [Song 2007]; x * 35000, about, sequence calculation [Sarkar 2019]
Molecular weight in Homo sapiens: 35400 Da [Belyaeva 2003]; 365000 Da (molecular mass of RDH12-His6) [Belyaeva 2005]; 23917 Da (x * 23917, calculated from the deduced amino acid sequence) [Song 2007]; 27572 Da (x * 27572, calculated from the deduced amino acid sequence) [Song 2007]
pH optimum in Homo sapiens: 7.4 (assay at) [Lee 2011, Tian 2018]
Temperature optimum in Homo sapiens: 37 °C (assay at) [Lee 2011, Tian 2018]; 37 °C (in vivo assay at) [Morshedian 2019]
pI in Homo sapiens: 7.67 (calculated from the deduced amino acid sequence) [Song 2007]; 9.32 (calculated from the deduced amino acid sequence) [Song 2007]
Thermal stability in Homo sapiens: 37 °C (partially inactivated after 20 min) [Belyaeva 2008]
Storage in Homo sapiens: -80°C, buffer containing 1 mM 1,2-diheptanoyl-sn-glycero-3-phosphocholine, stable for several months [Belyaeva 2003]; 8°C, in a refrigerator, the enzyme is nearly fully active for at least one month [Belyaeva 2003]
Oxidation stability in Homo sapiens: requires reducing conditions to stay active [Belyaeva 2008]
Cloning in Homo sapiens: full-length short-chain dehydrogenase/reductase cDNA expressed in Escherichia coli, truncated cDNA expressed in SF9 insect cells, enzyme belongs to the short-chain dehydrogenase/reductase superfamily [Haeseleer 1998]; production of recombinant His6-tagged enzyme in insect cells [Belyaeva 2003]; expression in Sf9 cells [Kedishvili 2002, Belyaeva 2008]; expression in HEK-293 cell [Lee 2008, Haller 2010]; expressed in native, soluble form in Escherichia coli BL21-AI and as GFP-fusion protein in HeLa-cells [Song 2007]; GFP-fusion protein in HeLa-cells [Song 2007]; expression in HeLa cell and 293T cell [Keller 2007]; recombinant expression in HEK-293 cell microsomes [Lee 2011]; expression in Sf9 cells, HepG2 and HEK293 cells [Adams 2014]; gene RDH12, 7 coding exons, located on chromosome 14q24.1, stable recombinant expression in HEK-293 cells, transient recombinant expression in COS-7 cells [Sarkar 2019]; gene RDH12, 7 coding exons, located on chromosome 14q24.1 [Sarkar 2020]; recombinant expression of the enzyme complex ROC formed by HA-tagged RDH10 and FLAT-tagged DHRS3, via a baculovirus expression system in Sopodoptera frugiperda Sf9 cells. Protein production method, overview [Adams 2020]; gene rdh11, co-expression of GFP-tagged or EYFP-tagged RDH11 with HA-tagged selenoprotein F in HEK-293T cells [Tian 2018]; gene Rdh10, recombinant enzyme expression in HEK-293T cells, coexpression with with bovine RGR [Morshedian 2019]
Purification in Homo sapiens: recombinant enzyme [Belyaeva 2003]; purified to homogeneity [Gallego 2006]; recombinant protein from Escherichia coli [Song 2007]; recombinant enzyme from HEK-293 cell microsomes [Lee 2011]; recombinant enzyme complex ROC from Sopodoptera frugiperda Sf9 cells by anti-HA affinity chromatography [Adams 2020]
Application in Homo sapiens: medicine (enzyme is associated with retinal dystrophy and encodes an enzyme with unique, nonredundant role in the photoreceptor cells) [Janecke 2004]; medicine (transfection with retinol dehydrogenase 12 protects cells against nonanal-induced toxicity but is ineffective against 4-hydroxynonenal. 4-Hydroxynonenal strongly inhibits the activities of lecithin:retinol acyl transferase and aldehyde dehydrogenase, resulting in decreased levels of retinyl esters and retinoic acid and accumulation of unesterified retinol) [Lee 2008]
Names used in Homo sapiens: all-trans-retinol dehydrogenase [Haeseleer 1998]; RalR1 [Belyaeva 2003, Kedishvili 2002]; retinal reductase 1 [Belyaeva 2003, Kedishvili 2002]; RDH11 [Haeseleer 2002, Gallego 2006, Pares 2008, Lhor 2015, Kummalue 2015, Tian 2018]; RDH12 [Haeseleer 2002, Belyaeva 2005, Kasus-Jacobi 2005, Pares 2008, Lee 2011, Sarkar 2019, Sarkar 2020]; RDH14 [Haeseleer 2002, Kasus-Jacobi 2005]; hRoDH [Markova 2003]; retinol dehydrogenase 12 [Belyaeva 2005, Lee 2011, Sarkar 2019, Sarkar 2020]; hRDH5 [Kasus-Jacobi 2005]; retSDR1 [Kasus-Jacobi 2005]; RDH13 [Belyaeva 2008]; retinol dehydrogenase 13 [Belyaeva 2008]; enzyme additionally displays high aldehyde reductase activity in retinoic acid metabolism [Song 2007]; NADP(H)-dependent retinol dehydrogenase/reductase [Song 2007]; NRDR [Song 2007]; NRDRA1 (alternatively spliced variant with a complete deletion of exons 3-6) [Song 2007]; NRDRB1 (alternatively spliced variant with a complete deletion of exon 3) [Song 2007]; NRDRB2 (alternatively spliced variant with a complete deletion of exons 3 and 6) [Song 2007]; NADP+-dependent all-trans-retinol dehydrogenase [Pares 2008]; RDH10 [Pares 2008, Belyaeva 2019, Adams 2020, Guan 2017, Morshedian 2019]; retinal reductase [Pares 2008]; photoreceptor retinol dehydrogenase [Yao 2008]; RHD8 [Yao 2008]; photoreceptor-associated retinol dehydrogenase [Haller 2010]; prRDH [Haller 2010]; retinaldehyde reductase [Lee 2011]; DHRS3 [Adams 2014, Adams 2020]; retinol dehydrogenase 11 [Lhor 2015, Kummalue 2015, Tian 2018]; retinol dehydrogenase 10 [Belyaeva 2019]; SDR16C4 [Belyaeva 2019]; NADPH-dependent retinal reductase [Sarkar 2020]; all-trans-retinaldehyde reductase [Adams 2020]; retinoid oxidoreductase complex [Adams 2020]; ROC [Adams 2020]; retinol dehydrogenase-10 [Guan 2017, Morshedian 2019]
Organism in Homo sapiens: recombinant enzyme [Haeseleer 2002]
Ki (mM) in Homo sapiens: 0.001 9-cis-retinoic acid pH 7.4 [Haeseleer 2002]

Protein in Mus musculus: studied in [Maeda 2005, Liden 2006, Maeda 2006, Pares 2008, Chen 2012, Wang 2012, Arregi 2016, Jiang 2013, Kolesnikov 2015, Sarkar 2019]; Rdh11 (Q9QYF1) (mouse monoclonal anti-GRK1 (G-proteinassociated rhodopsin kinase-1)) [Kasus-Jacobi 2005]; Rdh12 (Q8BYK4), Rdh11 (Q9QYF1) (isoforms Rdh11, Rdh12) [Kanan 2008]; isoform RDH12 [Keller 2007]; Rdh12 (Q8BYK4) [Maeda 2007]; male C57BL6J mice [Lei 2003]; Rdh12 (Q8BYK4), Rdh11 (Q9QYF1) (Rdh12 (Q8BYK4): Rdh12; Rdh11 (Q9QYF1): Rdh11) [Marchette 2010]; Dhrs3 (O88876), Rdh10 (Q8VCH7) [Adams 2014]; Rdh10 (Q8VCH7) [Obrochta 2015, Belyaeva 2019, Friedl 2019, Xue 2017, Morshedian 2019]; Rdh8 (D3Z6W3) [Boyer 2021]; Rdh11 (Q9QYF1) [Belyaeva 2018]
Natural substrates and products in Mus musculus: the low and constant expression of RDH11 suggests a housekeeping function for this enzyme in retina [Kanan 2008]; the onset of RDH12 expression during the maturation of photoreceptor cells suggests a function related to the visual process. The light-induced rapid decrease of RDH12 protein, preceding the decrease of the mRNA, suggested a specific degradation of the protein rather than a regulation of gene expression [Kanan 2008]; all-trans-retinal + NADPH + H+ -> all-trans-retinol + NADP+ (RDH12 is dispensable in support of the visual cycle but appears to be a key component in clearance of free all-trans-retinal, thereby preventing accumulation of N-retinylidene-N-retinylethanolamine (a toxic substance known to contribute to retinal degeneration) and photoreceptor cell death) [Maeda 2007]; all-trans-retinol + NADP+ -> all-trans-retinal + NADPH + H+ [Chen 2012]; retinol + NADP+ -> retinal + NADPH + H+ [Jiang 2013, Kolesnikov 2015, Belyaeva 2018, Xue 2017, Morshedian 2019]; all-trans-retinal + NADPH + H+ -> all-trans-retinol + NADP+ [Sarkar 2019, Boyer 2021, Belyaeva 2018, Xue 2017]
Substrates and products in Mus musculus: 11-cis-retinal + NADPH + H+ => 11-cis-retinol + NADP+ (The reverse reaction, oxidation of all-trans-retinol, is not catalyzed by mRDH11) [Kasus-Jacobi 2005]; all-trans-retinal + NADPH + H+ => all-tans-retinol + NADP+ (The reverse reaction, oxidation of all-trans-retinol, is not catalyzed by mRDH11) [Kasus-Jacobi 2005]; dihydrotestosterone is not a substrate for mouse isoform RDH12 [Keller 2007]; all-trans-retinal + NADPH + H+ -> all-trans-retinol + NADP+ [Maeda 2007, Lei 2003]; 13-cis-retinal + NADPH + H+ -> 13-cis-retinol + NADP+ (4fold lower activity than with all-trans-retinal) [Lei 2003]; 9-cis-retinal + NADPH + H+ -> 9-cis-retinol + NADP+ (60fold lower activity than with all-trans-retinal) [Lei 2003]; recombinant RRD functions with both unbound and CRBP(I) (cellular retinol-binding protein)-bound retinal [Lei 2003]; (E)-4-hydroxy-2-nonenal + NADPH + H+ -> (E)-4-hydroxy-2-nonenol + NADP+ [Marchette 2010]; (E)-4-hydroxy-2-nonenal + NADPH + H+ -> (E)-4-hydroxy-2-nonenol + NADP+ (Rdh12 is able to efficiently detoxify 4-hydroxynonenal in cells, most probably through its ability to reduce it to a nontoxic alcohol) [Marchette 2010]; no activity with decanal [Chen 2012]; retinal + NADPH + H+ => retinol + NADP+ (reaction of the retinoid oxidoreductive complex (ROC) composed of RDH10 (SDR16C4)and DHRS3 (EC 1.2.1.36)) [Belyaeva 2019]; retinol + NAD+ => retinal + NADH + H+ (reaction of RDH10 (SDR16C4)) [Belyaeva 2019]; 11-cis-retinal + NADPH + H+ -> 11-cis-retinol + NADP+ [Sarkar 2019]; the rod outer segment enzyme retinol dehydrogenase RDH8 uses NADPH as a cofactor. 11-cis retinal is not a substrate of RDH8. Narrow substrate specificity of RDH8 [Boyer 2021]
Cofactors in Mus musculus: NADP+ [Kasus-Jacobi 2005, Liden 2006, Pares 2008, Chen 2012, Jiang 2013, Kolesnikov 2015, Belyaeva 2019, Boyer 2021, Belyaeva 2018, Xue 2017, Morshedian 2019]; NADPH [Liden 2006, Pares 2008, Belyaeva 2019, Boyer 2021, Belyaeva 2018, Xue 2017, Morshedian 2019]; NADPH (NADPH is at least 30fold more effective than NADH) [Lei 2003]; NAD+ [Belyaeva 2019]; NADH [Belyaeva 2019]; NADPH (preferred cofactor) [Belyaeva 2018]
KM in Mus musculus: recombinant RRD reduces free retinal (not bound with cellular retinol binding protein) with a K0.5 value of 0.0023 mM and a Hill constant of 1.7, and reduces CRBP(I)-bound retinal (2fold molar excess of cellular retinol binding protein(I) at each retinal concentration) with a K0.5 value of 0.0086 mM and a Hill constant of 2.1 [Lei 2003]
Function in Mus musculus: physiological function (Rdh11 is able to efficiently detoxify 4-hydroxynonenal in cells. Rdh11 protects against 4-hydroxynonenal modification of proteins and 4-hydroxynonenal-induced apoptosis in HEK-293 cells) [Marchette 2010]; physiological function (Rdh12 is able to efficiently detoxify 4-hydroxynonenal in cells, most probably through its ability to reduce it to a nontoxic alcohol. Cells expressing Rdh12 show significantly less formation of Michael adducts with lysine, histidine, or cysteine residues of proteins thereby inhibiting their physiological functions. Microsomes from retinas of Rdh12 knockout mice form significantly more Michael adducts with microsomal proteins in the presence of 4-hydroxynonenal than wild-type. RDH12 also protects against light-induced apoptosis of photoreceptors) [Marchette 2010]; evolution (RDHs that catalyze the interconversion of retinal and retinol involved in rhodopsin turnover are members of the family of short chain dehydrogenase/reductases) [Chen 2012]; malfunction (loss-of-function mutations of RDH12 cause retinal degeneration in some forms of Leber congenital amaurosis. Outer segments of rods deficient in Rdh12 show no altered phenotype. Following exposure to light, a leak of retinoids from outer to inner segments is detected in rods from both wild-type and knock-out mice. In cells lacking Rdh8, EC 1.1.1.105, or Rdh12, this leak is mainly all-trans-retinal, overview. Retinal reductase activity is lost in RDH8-deficient mutants) [Chen 2012]; physiological function (RDH12 activity in the photoreceptor inner segments is also key enzyme function. RDH12 in inner segments can protect vital cell organelles against aldehyde toxicity caused by an intracellular leak of all-trans-retinal, as well as other aldehydes originating both inside and outside the cell) [Chen 2012]; malfunction (generation of Rdh13 knockout mice. No obvious difference in phenotype or function between Rdh13 knockout and wild-type mice. But in Rdh13-/- mice subjected to intense light exposure, the photoreceptor outer-plus-inner-segment and outer nuclear layer are dramatically shorter, and the amplitudes of a- and b-waves under scotopic conditions are significantly attenuated. Increased expression levels of CytC, CytC-responsive apoptosis proteinase activating factor-1 and caspases 3, and other mitochondria apoptosis-related genes, e.g. nuclear factor-kappa B P65 and B-cell lymphoma 2-associated X protein, are observed in Rdh13-/- mice) [Wang 2012]
Function in Mus musculus: physiological function (DHRS3 activity requires the presence of retinol dehydrogenase RDH10 to display its full catalytic activity. The retinol dehydrogenase activity of RDH10 is reciprocally activated by retinaldehyde reductase DHRS3. At E13.5, DHRS3-null embryos have 4fold lower levels of retinol and retinyl esters, but only slightly elevated levels of retinoic acid. The membrane-associated retinaldehyde reductase and retinol dehydrogenase activities are decreased by 4- and 2fold, respectively, in Dhrs3-/- embryos, and Dhrs3-/- mouse embryonic fibroblasts exhibit reduced metabolism of both retinaldehyde andretinol. Neither RDH10 nor DHRS3 has to be itself catalytically active to activate each other) [Adams 2014]; physiological function (the retinol dehydrogenase activity of RDH10 is reciprocally activated by retinaldehyde reductase DHRS3. At E13.5, DHRS3-null embryos have 4fold lower levels of retinol and retinyl esters, but only slightly elevated levels of retinoic acid. The membrane-associated retinaldehyde reductase and retinol dehydrogenase activities are decreased by 4- and 2fold, respectively, in Dhrs3-/- embryos, and Dhrs3-/- mouse embryonic fibroblasts exhibit reduced metabolism of both retinaldehyde andretinol. Neither RDH10 nor DHRS3 has to be itself catalytically active to activate each other) [Adams 2014]; physiological function (energy status regulates all-trans-retinoic acid biosynthesis at the rate-limiting step, catalyzed by retinol dehydrogenases. Six h after re-feeding, isoform Rdh10 expression is decreased 4563% in liver, pancreas, and kidney, relative to mice fasted 16 h. All-trans-retinoic acid in the liver is decreased 44% 3 h after reduced Rdh expression. Oral gavage with glucose or injection with insulin decreases Rdh10 mRNA 50% or greater in mouse liver) [Obrochta 2015]; malfunction (Rdh10 null mutant mouse embryos exhibit dorsal pancreas agenesis and a hypoplastic ventral pancreas with retarded tubulogenesis and branching. Rdh10 null mutant mouse embryos exhibit dorsal pancreas agenesis and a hypoplastic ventral pancreas with retarded tubulogenesis and branching) [Arregi 2016]; physiological function (the enzyme affects dorsal pancreas development and participates in the terminal differentiation of endocrine cells) [Arregi 2016]; evolution (enzyme RDH10 belongs to the 16C family of the short-chain dehydrogenase/reductase (SDR) superfamily. Most members of the SDR16C family (except for DHRS3) exhibit higher binding affinities for NAD(H) as cofactor, whereas members of the SDR7C family prefer NADP(H). The NAD(H)-dependent oxidoreductases usually function in the oxidative direction in intact cells, whereas the NADP(H)-dependent enzymes function in the reductive direction) [Belyaeva 2019]

References:
[Haeseleer 1998] Haeseleer, F.; Huang, J.; Lebiodas, L.; Saari, J.C.; Palczewski, K. Molecular characterization of a novel short-chain dehydrogenase/reductase that reduces all-trans-retinal (1998), J. Biol. Chem., 273, 21790-21799.
[Belyaeva 2003] Belyaeva, O.V.; Stetsenko, A.V.; Nelson, P.; Kedishvili, N.Y. Properties of short-chain dehydrogenase/reductase RalR1: characterization of purified enzyme, its orientation in the microsomal membrane, and distribution in human tissues and cell lines (2003), Biochemistry, 42, 14838-14845.
[Kedishvili 2002] Kedishvili, N.Y.; Chumakova, O.V.; Chetyrkin, S.V.; Belyaeva, O.V.; Lapshina, E.A.; Lin, D.W.; Matsumura, M.; Nelson, P.S. Evidence that the human gene for prostate short-chain dehydrogenase/reductase (PSDR1) encodes a novel retinal reductase (RalR1) (2002), J. Biol. Chem., 277, 28909-28915.
[Haeseleer 2002] Haeseleer, F.; Jang, G.F.; Imanishi, Y.; Driessen, C.A.; Matsumura, M.; Nelson, P.S.; Palczewski, K. Dual-substrate specificity short chain retinol dehydrogenases from the vertebrate retina (2002), J. Biol. Chem., 277, 45537-45546.
[Markova 2003] Markova, N.G.; Pinkas-Sarafova, A.; Karaman-Jurukovska, N.; Jurukovski, V.; Simon, M. Expression pattern and biochemical characteristics of a major epidermal retinol dehydrogenase (2003), Mol. Genet. Metab., 78, 119-135.
[Janecke 2004] Janecke, A.R.; Thompson, D.A.; Utermann, G.; Becker, C.; Hubner, C.A.; Schmid, E.; McHenry, C.L.; Nair, A.R.; Ruschendorf, F.; Heckenlively, J.; Wissinger, B.; Nurnberg, P.; Gal, A. Mutations in RDH12 encoding a photoreceptor cell retinol dehydrogenase cause childhood-onset severe retinal dystrophy (2004), Nat. Genet., 36, 850-854.
[Gallego 2006] Gallego, O.; Belyaeva, O.V.; Porte, S.; Ruiz, F.X.; Stetsenko, A.V.; Shabrova, E.V.; Kostereva, N.V.; Farres, J.; Pares, X.; Kedishvili, N.Y. Comparative functional analysis of human medium-chain dehydrogenases, short-chain dehydrogenases/reductases and aldo-keto reductases with retinoids (2006), Biochem. J., 399, 101-109.
[Belyaeva 2005] Belyaeva, O.V.; Korkina, O.V.; Stetsenko, A.V.; Kim, T.; Nelson, P.S.; Kedishvili, N.Y. Biochemical properties of purified human retinol dehydrogenase 12 (RDH12): catalytic efficiency toward retinoids and C9 aldehydes and effects of cellular retinol-binding protein type I (CRBPI) and cellular retinaldehyde-binding protein (CRALBP) on the oxidation and reduction of retinoids (2005), Biochemistry, 44, 7035-7047.
[Maeda 2005] Maeda, A.; Maeda, T.; Imanishi, Y.; Kuksa, V.; Alekseev, A.; Bronson, J.D.; Zhang, H.; Zhu, L.; Sun, W.; Saperstein, D.A.; Rieke, F.; Baehr, W.; Palczewski, K. Role of photoreceptor-specific retinol dehydrogenase in the retinoid cycle in vivo (2005), J. Biol. Chem., 280, 18822-18832.
[Kasus-Jacobi 2005] Kasus-Jacobi, A.; Ou, J.; Birch, D.G.; Locke, K.G.; Shelton, J.M.; Richardson, J.A.; Murphy, A.J.; Valenzuela, D.M.; Yancopoulos, G.D.; Edwards, A.O. Functional characterization of mouse RDH11 as a retinol dehydrogenase involved in dark adaptation in vivo (2005), J. Biol. Chem., 280, 20413-20420.
[Liden 2006] Liden, M.; Eriksson, U. Understanding retinol metabolism: Structure and function of retinol dehydrogenases (2006), J. Biol. Chem., 281, 13001-13004.
[Maeda 2006] Maeda, A.; Maeda, T.; Imanishi, Y.; Sun, W.; Jastrzebska, B.; Hatala, D.A.; Winkens, H.J.; Hofmann, K.P.; Janssen, J.J.; Baehr, W.; Driessen, C.A.; Palczewski, K. Retinol dehydrogenase (RDH12) protects photoreceptors from light-induced degeneration in mice (2006), J. Biol. Chem., 49, 37697-37704.
[Lee 2008] Lee, S.; Belyaeva, O.V.; Kedishvili, N.Y. Effect of lipid peroxidation products on the activity of human retinol dehydrogenase 12 (RDH12) and retinoid metabolism (2008), Biochim. Biophys. Acta, 1782, 421-425.
[Belyaeva 2008] Belyaeva, O.V.; Korkina, O.V.; Stetsenko, A.V.; Kedishvili, N.Y. Human retinol dehydrogenase 13 (RDH13) is a mitochondrial short-chain dehydrogenase/reductase with a retinaldehyde reductase activity (2008), FEBS J., 275, 138-147.
[Song 2007] Song, X.H.; Liang, B.; Liu, G.F.; Li, R.; Xie, J.P.; Du, K.; Huang, D.Y. Expression of a novel alternatively spliced variant of NADP(H)-dependent retinol dehydrogenase/reductase with deletion of exon 3 in cervical squamous carcinoma (2007), Int. J. Cancer, 120, 1618-1626.
[Kanan 2008] Kanan, Y.; Wicker, L.D.; Al-Ubaidi, M.R.; Mandal, N.A.; Kasus-Jacobi, A. Retinol dehydrogenases RDH11 and RDH12 in the mouse retina: expression levels during development and regulation by oxidative stress (2008), Invest. Ophthalmol. Vis. Sci., 49, 1071-1078.
[Keller 2007] Keller, B.; Adamski, J. RDH12, a retinol dehydrogenase causing Lebers congenital amaurosis, is also involved in steroid metabolism (2007), J. Steroid Biochem. Mol. Biol., 104, 190-194.
[Maeda 2007] Maeda, A.; Maeda, T.; Sun, W.; Zhang, H.; Baehr, W.; Palczewski, K. Redundant and unique roles of retinol dehydrogenases in the mouse retina (2007), Proc. Natl. Acad. Sci. USA, 104, 19565-19570.
[Lei 2003] Lei, Z.; Chen, W.; Zhang, M.; Napoli, J.L. Reduction of all-trans-retinal in the mouse liver peroxisome fraction by the short-chain dehydrogenase/reductase RRD: induction by the PPAR alpha ligand clofibrate (2003), Biochemistry, 42, 4190-4196.
[Pares 2008] Pares, X.; Farres, J.; Kedishvili, N.; Duester, G. Medium- and short-chain dehydrogenase/reductase gene and protein families: Medium-chain and short-chain dehydrogenases/reductases in retinoid metabolism (2008), Cell. Mol. Life Sci., 65, 3936-3949.
[Yao 2008] Yao, Y.; Han, W.; Zhou, Y.; Luo, Q.; Li, Z. Catalytic reaction mechanism of human photoreceptor retinol dehydrogenase: A theoretical study (2008), J. Theor. Comput. Chem., 7, 565-578.
[Marchette 2010] Marchette, L.D.; Thompson, D.A.; Kravtsova, M.; Ngansop, T.N.; Mandal, M.N.; Kasus-Jacobi, A. Retinol dehydrogenase 12 detoxifies 4-hydroxynonenal in photoreceptor cells (2010), Free Radic. Biol. Med., 48, 16-25.
[Haller 2010] Haller, F.; Moman, E.; Hartmann, R.W.; Adamski, J.; Mindnich, R. Molecular framework of steroid/retinoid discrimination in 17beta-hydroxysteroid dehydrogenase type 1 and photoreceptor-associated retinol dehydrogenase (2010), J. Mol. Biol., 399, 255-267.
[Lee 2011] Lee, S.A.; Belyaeva, O.V.; Kedishvili, N.Y. Evidence that proteosome inhibitors and chemical chaperones can rescue the activity of retinol dehydrogenase 12 mutant T49M (2011), Chem. Biol. Interact., 191, 55-59.
[Chen 2012] Chen, C.; Thompson, D.A.; Koutalos, Y. Reduction of all-trans-retinal in vertebrate rod photoreceptors requires the combined action of RDH8 and RDH12 (2012), J. Biol. Chem., 287, 24662-24670.
[Wang 2012] Wang, H.; Cui, X.; Gu, Q.; Chen, Y.; Zhou, J.; Kuang, Y.; Wang, Z.; Xu, X. Retinol dehydrogenase 13 protects the mouse retina from acute light damage (2012), Mol. Vis., 18, 1021-1030.
[Adams 2014] Adams, M.K.; Belyaeva, O.V.; Wu, L.; Kedishvili, N.Y. The retinaldehyde reductase activity of DHRS3 is reciprocally activated by retinol dehydrogenase 10 to control retinoid homeostasis (2014), J. Biol. Chem., 289, 14868-14880.
[Obrochta 2015] Obrochta, K.M.; Krois, C.R.; Campos, B.; Napoli, J.L. Insulin regulates retinol dehydrogenase expression and all-trans-retinoic acid biosynthesis through FoxO1 (2015), J. Biol. Chem., 290, 7259-7268.
[Lhor 2015] Lhor, M.; Methot, M.; Horchani, H.; Salesse, C. Structure of the N-terminal segment of human retinol dehydrogenase 11 and its preferential lipid binding using model membranes (2015), Biochim. Biophys. Acta, 1848, 878-885.
[Arregi 2016] Arregi, I.; Climent, M.; Iliev, D.; Strasser, J.; Gouignard, N.; Johansson, J.K.; Singh, T.; Mazur, M.; Semb, H.; Artner, I.; Minichiello, L.; Pera, E.M. Retinol dehydrogenase-10 regulates pancreas organogenesis and endocrine cell differentiation via paracrine retinoic acid signaling (2016), Endocrinology, 157, 4615-4631.
[Kummalue 2015] Kummalue, T.; Inoue, T.; Miura, Y.; Narusawa, M.; Inoue, H.; Komatsu, N.; Wanachiwanawin, W.; Sugiyama, D.; Tani, K. Ribosomal protein L11- and retinol dehydrogenase 11-induced erythroid proliferation without erythropoietin in UT-7/Epo erythroleukemic cells (2015), Exp. Hematol., 43, 414-423.e1.
[Jiang 2013] Jiang, W.; Napoli, J. The retinol dehydrogenase Rdh10 localizes to lipid droplets during acyl ester biosynthesis (2013), J. Biol. Chem., 288, 589-597.
[Kolesnikov 2015] Kolesnikov, A.V.; Maeda, A.; Tang, P.H.; Imanishi, Y.; Palczewski, K.; Kefalov, V.J. Retinol dehydrogenase 8 and ATP-binding cassette transporter 4 modulate dark adaptation of M-cones in mammalian retina (2015), J. Physiol., 593, 4923-4941.
[Belyaeva 2019] Belyaeva, O.V.; Adams, M.K.; Popov, K.M.; Kedishvili, N.Y. Generation of retinaldehyde for retinoic acid biosynthesis (2019), Biomolecules, 10, 5 .
[Friedl 2019] Friedl, R.M.; Raja, S.; Metzler, M.A.; Patel, N.D.; Brittian, K.R.; Jones, S.P.; Sandell, L.L. RDH10 function is necessary for spontaneous fetal mouth movement that facilitates palate shelf elevation (2019), Dis. Model. Mech., 12, dmm039073 .
[Sarkar 2019] Sarkar, H.; Moosajee, M. Retinol dehydrogenase 12 (RDH12) Role in vision, retinal disease and future perspectives (2019), Exp. Eye Res., 188, 107793 .
[Sarkar 2020] Sarkar, H.; Dubis, A.M.; Downes, S.; Moosajee, M. Novel heterozygous deletion in retinol dehydrogenase 12 (RDH12) causes familial autosomal dominant retinitis pigmentosa (2020), Front. Genet., 11, 335 .
[Boyer 2021] Boyer, N.P.; Thompson, D.A.; Koutalos, Y. Relative contributions of all-trans and 11-cis retinal to formation of lipofuscin and A2E accumulating in mouse retinal pigment epithelium (2021), Invest. Ophthalmol. Vis. Sci., 62, 1 .
[Belyaeva 2018] Belyaeva, O.V.; Wu, L.; Shmarakov, I.; Nelson, P.S.; Kedishvili, N.Y. Retinol dehydrogenase 11 is essential for the maintenance of retinol homeostasis in liver and testis in mice (2018), J. Biol. Chem., 293, 6996-7007 .
[Adams 2020] Adams, M.K.; Belyaeva, O.V.; Kedishvili, N.Y. Generation and isolation of recombinant retinoid oxidoreductase complex (2020), Methods Enzymol., 637, 77-93 .
[Tian 2018] Tian, J.; Liu, J.; Li, J.; Zheng, J.; Chen, L.; Wang, Y.; Liu, Q.; Ni, J. The interaction of selenoprotein F (SELENOF) with retinol dehydrogenase 11 (RDH11) implied a role of SELENOF in vitamin A metabolism (2018), Nutr. Metab., 15, 7 .
[Guan 2017] Guan, F.; Wang, L.; Hao, S.; Wu, Z.; Bai, J.; Kang, Z.; Zhou, Q.; Chang, H.; Yin, H.; Li, D.; Tian, K.; Ma, J.; Zhang, G.; Zhang, J. Retinol dehydrogenase-10 promotes development and progression of human glioma via the TWEAK-NF-kappaB axis (2017), Oncotarget, 8, 105262-105275 .
[Xue 2017] Xue, Y.; Sato, S.; Razafsky, D.; Sahu, B.; Shen, S.Q.; Potter, C.; Sandell, L.L.; Corbo, J.C.; Palczewski, K.; Maeda, A.; Hodzic, D.; Kefalov, V.J. The role of retinol dehydrogenase 10 in the cone visual cycle (2017), Sci. Rep., 7, 2390 .
[Morshedian 2019] Morshedian, A.; Kaylor, J.J.; Ng, S.Y.; Tsan, A.; Frederiksen, R.; Xu, T.; Yuan, L.; Sampath, A.P.; Radu, R.A.; Fain, G.L.; Travis, G.H. Light-driven regeneration of cone visual pigments through a mechanism involving RGR opsin in Mueller glial cells (2019), Neuron, 102, 1172-1183.e5 .